Zdhhc21 (MGI:MGI:1915518)
Organism: Mus musculus
Type: Gene Ontology causal activity model

Annotated activities:
- Zdhhc21 acts causally upstream of or within hair follicle development [mutant phenotype: PMID 19956733]
- Zdhhc21 acts causally upstream of or within sebaceous gland development [mutant phenotype: PMID 19956733]
- Zdhhc21 acts causally upstream of or within protein palmitoylation [mutant phenotype: PMID 19997487]
- Zdhhc21 has palmitoyltransferase activity [direct assay: PMID 19956733]